ras-independent pathway in nk cell-mediated cytotoxicity

Organism: Homo sapiens
Source: BioCarta (as imported by the Pathway Interaction Database) nkcellspathway

Outcomes:
- positive regulation of natural killer cell mediated cytotoxicity: activated by: ERK1 (MAPK3) {active}

Steps (the source gives no order; links and order are inferred where one step's product is used by another):

Step 1. Complex assembly
Equation: CD94/NKG2 + Class I MHC [extracellular region] => Class I MHC/CD94/NKG2
Where:
  CD94/NKG2 = complex of killer cell lectin-like receptor subfamily C member 2 (KLRC2), killer cell lectin-like receptor subfamily C member 3 (KLRC3), killer cell lectin-like receptor subfamily C member 4 (KLRC4), killer cell lectin-like receptor subfamily C member 1 (KLRC1), CD94 (KLRD1)
  Class I MHC = complex of MHC-1A (HLA-A), beta-2-microglobulin (B2M)
  Class I MHC/CD94/NKG2 = complex of killer cell lectin-like receptor subfamily C member 4 (KLRC4), beta-2-microglobulin (B2M), killer cell lectin-like receptor subfamily C member 1 (KLRC1), killer cell lectin-like receptor subfamily C member 2 (KLRC2), CD94 (KLRD1), killer cell lectin-like receptor subfamily C member 3 (KLRC3), MHC-1A (HLA-A)
Next: step 2

Step 2.
Equation: SHP-1 (PTPN6) => SHP-1 (PTPN6) {active}
Catalysed by: Class I MHC/CD94/NKG2
Next: step 6

Step 3. Complex assembly
Equation: Ig-superfamily Inhibitory Receptors + Class I MHC [extracellular region] => Class I MHC/Ig-superfamily Inhibitory Receptors
Where:
  Class I MHC/Ig-superfamily Inhibitory Receptors = complex of beta-2-microglobulin (B2M), Ig-superfamily Inhibitory Receptors, MHC-1A (HLA-A)
Next: step 4

Step 4.
Equation: SHP-1 (PTPN6) => SHP-1 (PTPN6) {active}
Catalysed by: Class I MHC/Ig-superfamily Inhibitory Receptors
Next: step 6

Step 5. Complex assembly
Equation: Activating receptors + AR ligand [extracellular region] => AR ligand/Activating receptors
Where:
  Activating receptors = any of CD28, CD16b (FCGR3B), CD16a (FCGR3A), CD2
  AR ligand/Activating receptors = complex of Activating receptors, AR ligand
Next: step 10, step 6

Step 6.
Equation: PI3K => PI3K {active}
Catalysed by: AR ligand/Activating receptors
Negative regulators: SHP-1 (PTPN6) {active}
Where:
  PI3K = complex of PI3K regulatory subunit polypeptide 1 (PIK3R1), phosphatidylinositol-4,5-bisphosphate 3-kinase (PIK3CA)
  PI3K {active} = complex of PI3K regulatory subunit polypeptide 1 (PIK3R1), phosphatidylinositol-4,5-bisphosphate 3-kinase (PIK3CA)
Next: step 7

Step 7.
Equation: Vav (VAV1) => Vav (VAV1) {active}
Catalysed by: PI3K {active}
Next: step 8

Step 8.
Equation: RAC1 => RAC1 {active}
Catalysed by: Vav (VAV1) {active}
Next: step 9

Step 9.
Equation: PAK1 => PAK1 {active}
Catalysed by: RAC1 {active}
Next: step 13

Step 10.
Equation: SYK => SYK {active}
Catalysed by: AR ligand/Activating receptors
Next: step 11

Step 11.
Equation: LAT => LAT {active}
Catalysed by: SYK {active}
Next: step 12

Step 12.
Equation: PAK1 => PAK1 {active}
Catalysed by: LAT {active}
Next: step 13

Step 13.
Equation: MEK1 (MAP2K1) => MEK1 (MAP2K1) {active}
Catalysed by: PAK1 {active}
Next: step 14

Step 14.
Equation: ERK1 (MAPK3) => ERK1 (MAPK3) {active}
Catalysed by: MEK1 (MAP2K1) {active}
Next: step 15, positive regulation of natural killer cell mediated cytotoxicity

Step 15.
Equation: IL-18 (IL18) => IL-18 (IL18) {active}
Catalysed by: ERK1 (MAPK3) {active}

Genes (22): B2M, CD2, CD28, FCGR3A, FCGR3B, HLA-A, IL18, KLRC1, KLRC2, KLRC3, KLRC4, KLRD1, LAT, MAP2K1, MAPK3, PAK1, PIK3CA, PIK3R1, PTPN6, RAC1, SYK, VAV1